EXT2 (Homo sapiens): relations recorded in Comparative Toxicogenomics Database
This database curates links between chemicals and genes. Its gene-to-gene pairs are inferred by rule, often only because both genes are linked to the same chemical, so the cited papers may not show a direct effect.

EXT2 has its expression controlled by INS [PMID 28628672].
EXT2 is affected by 17beta-estradiol [PMID 14699072]; 2,3,7,8-tetrachlorodibenzodioxine [PMID 11007951, 34747641]; 3-isobutyl-1-methyl-7H-xanthine [PMID 28628672]; Aflatoxin B2 alpha [PMID 30157460]; CGP 52608 [PMID 28238834]; Selenium [PMID 19244175]; aflatoxin B1 [PMID 27153756]; bisphenol A [PMID 31601247]; bisphenol F [PMID 28628672]; carbamazepine [PMID 25979313]; cisplatin [PMID 27392435]; copper(II) sulfate [PMID 19549813]; cycloheximide [PMID 11007951]; cytarabine [PMID 21198554]; dexamethasone [PMID 28628672]; disodium selenite [PMID 18175754]; doxorubicin [PMID 29803840]; indometacin [PMID 28628672]; paracetamol [PMID 22230336, 33387578]; perfluorooctanoic acid [PMID 26879310]; sodium arsenite [PMID 34032870]; valproic acid [PMID 23179753, 25192806, 25979313, 28001369, 29154799].
EXT2 is in a complex with RORA.